Deposition of Energy leads to Increase, DNA strand breaks (part 1 of 2)
Key event relationship 1977, AOP-Wiki
Upstream event: Deposition of Energy
Downstream event: Increase, DNA strand breaks

Taxa (evidence): mouse (high), human (high), rat (high), bovine (low), rabbit (low), Pig (low)
Life stages: All life stages (high)
Sex: Unspecific (high)

Part of:
- Deposition of energy leading to population decline via DNA strand breaks and follicular atresia (AOP 216)
- Deposition of energy leading to population decline via DNA strand breaks and oocyte apoptosis (AOP 238)
- Deposition of energy leading to lung cancer (AOP 272)
- Deposition of energy leads to abnormal vascular remodeling (AOP 470)
- Deposition of energy leading to occurrence of cataracts (AOP 478)
- Deposition of Energy Leading to Learning and Memory Impairment (AOP 483)

Description:
Direct deposition of ionizing energy refers to imparted energy interacting directly with the DNA double helix and producing randomized damage. This can be in the form of double strand breaks (DSBs), single-strand breaks, base damage, or the crosslinking of DNA to other molecules (Smith et al., 2003; Joiner, 2009; Christensen, 2014; Sage & Shikazono, 2017). Among these, the most detrimental type of DNA damage to a cell is DSBs. They are caused by the breaking of the sugar-phosphate backbone on both strands of the DNA double helix molecule, either directly across from each other or several nucleotides apart (Ward, 1988; Iliakis et al., 2015). This occurs when high-energy subatomic particles interact with the orbital electrons of the DNA causing ionization (where electrons are ejected from atoms) and excitation (where electrons are raised to higher energy levels) (Joiner, 2009). The number of DSBs produced and the complexity of the breaks is highly dependent on the amount of energy deposited on and absorbed by the cell. This can vary as a function of the dose-rate (Brooks et al., 2016) and the radiation quality which is a function of its linear energy transfer (LET) (Sutherland et al., 2000; Nikjoo et al., 2001; Jorge et al., 2012). LET describes the amount of energy that an ionizing particle transfers to media per unit distance (Smith et al., 2003; Okayasu, 2012a; Christensen et al., 2014). High LET radiation, such as alpha particles, heavy ion particles, and neutrons can deposit larger quantities of energy within a single track than low LET radiation, such as γ-rays, X-rays, electrons, and protons (Kadhim et al., 2006; Franken et al., 2012; Frankenberg et al., 1999; Rydberg et al., 2002; Belli et al., 2000; Antonelli et al., 2015). As such, radiation with higher LETs tends to produce more complex, dense structural damage, particularly in the form of clustered damage, in comparison to lower LET radiation (Nikjoo et al., 2001; Terato and Ide, 2005; Hada and Georgakilas, 2008; Okayasu, 2012a; Lorat et al., 2015; Nikitaki et al., 2016). Thus, the complexity and yield of clustered DNA damage increases with ionizing density (Ward, 1988; Goodhead, 2006). However, clustered damage can also be induced even by a single radiation track through a cell.
While the amount of DSBs produced depends on the radiation dose (see dose concordance), it also depends on several other factors. As the LET increases, the complexity of DNA damage increases, decreasing the repair rate, and increasing toxicity (Franken et al., 2012; Antonelli et al., 2015).

Evidence collection:
The strategy for collating the evidence on radiation stressors to support the relationship is described in Kozbenko et al 2022. Briefly, a scoping review methodology was used to prioritize studies based on a population, exposure, outcome, endpoint statement.

Weight of evidence:
Overall Weight of Evidence: High

Biological plausibility:
The biological rationale linking the direct deposition of energy on DNA with an increase in DSB formation is strongly supported by numerous literature reviews that are available on this topic (J .F. Ward, 1988; Lipman, 1988; Hightower, 1995; Valentin, 1998; ; UNSCEAR, 2000; Terato & Ide, 2005; Goodhead, 2006; Kim & Lee, 2007; Asaithamby et al., 2008; Hada & Georgakilas, 2008; Jeggo, 2009; Stewart, 2012; Okayasu, 2012b; M. E. Lomax et al., 2013; EPRI, 2014; Hamada, 2014; Moore et al., 2014; Desouky et al., 2015; Rothkamm et al., 2015; Ainsbury, 2016; Foray et al., 2016; Hamada & Sato, 2016; Hamada, 2017a; Sage & Shikazono, 2017; Chadwick, 2017; Wang et al., 2021; Nagane et al., 2021; Sylvester et al., 2018; Baselet et al., 2019). Ionizing radiation can be in the form of high energy particles (such as alpha particles, beta particles, or charged ions) or high energy photons (such as γ-rays or X-rays). Ionizing radiation can break the DNA within chromosomes both directly and indirectly, as shown through using velocity sedimentation of DNA through neutral and alkaline sucrose gradients. The most direct path entails a collision between a high-energy particle or photon and a strand of DNA.
Additionally, excitation of secondary electrons in the DNA allows for a cascade of ionization events to occur, which can lead to the formation of multiple damage sites (Joiner, 2009). As an example, high-energy electrons will traverse a DNA molecule in a mammalian cell within 10-18 s and 10-14 s, resulting in 100,000 ionizing events per 1 Gy dose in a 10 µm cell (Joiner, 2009). The amount of damage can be influenced by factors such as the cell cycle stage and chromatin structure. It has been shown that in more condensed, packed chromatin structures such as those present in intact cells and heterochromatin, it is more difficult for the DNA to be damaged (Radulescu et al., 2006; Agrawala et al., 2008; Falk et al., 2008; Venkatesh et al., 2016). In contrast, DNA damage is more easily induced in lightly-packed chromatin such as euchromatin and nucleoids, (Radulescu et al., 2006; Falk et al., 2008; Venkatesh et al., 2016).
Of the possible radiation-induced DNA damage types, DSB is considered to be the most harmful to the cell, as there may be severe consequences if this damage is not adequately repaired (Khanna & Jackson, 2001; Smith et al., 2003; Okayasu, 2012a; M. E. Lomax et al., 2013; Rothkamm et al., 2015).
A considerable fraction of DSBs can also be formed in cells through indirect mechanisms. In this case, deposited energy can split water molecules near DNA, which can generate a significant quantity of reactive oxygen species in the form of hydroxyl free radicals (Ward, 1988; Wolf, 2008; Desouky et al., 2015; Maier et al., 2016, Cencer et al., 2018; Bains, 2019; Ahmadi et al., 2021). Estimates using models and experimental results suggest that hydroxyl radicals may be present within nanoseconds of energy deposition by radiation (Yamaguchi et al., 2005). These short-lived but highly reactive hydroxyl radicals may react with nearby DNA. This will produce DNA damage, including single-strand breaks and DSBs (Ward, 1988; Sasaki, 1998; Desouky et al., 2015; Maier et al., 2016). DNA breaks are especially likely to be produced if the sugar moiety is damaged, and DSBs occur when two single-strand breaks are in close proximity to each other (Ward, 1988).

Empirical evidence:
Empirical data strongly supports this KER. The evidence presented below is summarized in table 1. The types of DNA damage produced by ionizing radiation and the associated mechanisms, including the induction of DSBs, are reviewed by Lomax et al. (2013) and documents produced by international radiation governing frameworks (Valentin, 1998; UNSCEAR, 2000). Other reviews also highlight the relationship between the deposition of energy by radiation and DSB induction, and discuss the various methods available to detect these DSBs (Terato & Ide, 2005; Rothkamm et al., 2015; Sage & Shikazono, 2017). A visual representation of the time frames and dose ranges probed by the dedicated studies discussed here is shown in Figures 1 & 2 below.
Figure 1: Plot of example studies (y-axis) against equivalent dose (Sv) used to determine the empirical link between direct deposition of energy and DSBs. The z-axis denotes the equivalent dose rate used in each study. The y-axis is ordered from low LET to high LET from top to bottom. 
Figure 2: Plot of example studies (y-axis) against time scales used to determine the empirical link between direct deposition of energy and DSBs. The z-axis denotes the equivalent dose rate used in each study. The y-axis is ordered from low LET to high LET from top to bottom. 
Dose Concordance
There is evidence in the literature suggesting a dose concordance between the direct deposition of energy by ionizing radiation and the incidence (Grudzenski et al., 2010) of DNA DSBs. Results from in vitro (Aufderheide et al., 1987; Sidjanin, 1993; Bucolo, 1994; Frankenberg et al., 1999; Rogakou et al., 1999; Belli et al., 2000; Sutherland et al., 2000; Lara et al., 2001; Rydberg et al., 2002; Baumstark-Kham et al., 2003; Rothkamm & Lo, 2003; Long, 2004; Kuhne et al., 2005; Sudprasert et al., 2006; Beels et al., 2009; Grudzenski et al., 2010; Liao, 2011; Franken et al., 2012; Bannik et al., 2013; Shelke & Das, 2015; Antonelli et al., 2015; Markiewicz et al., 2015; Allen, 2018; Dalke, 2018; Bains, 2019; Ahmadi et al., 2021; Sabirzhanov et al., 2020; Ungvari et al., 2013; Rombouts et al., 2013; Baselet et al., 2017), in vivo (Reddy, 1998; Sutherland et al., 2000; Rube et al., 2008; Beels et al., 2009; Grudzenski et al., 2010; Markiewicz et al., 2015; Barnard, 2018; Barnard, 2019; Barnard, 2022; Schmal et al., 2019; Barazzuol et al., 2017; Geisel et al., 2012), ex vivo (Rube et al., 2008; Flegal et al., 2015) and simulation studies (Charlton et al., 1989) suggest that there is a positive, linear, dose- dependent increase in DSBs with increasing deposition of energy across a wide range of radiation types (iron ions, X-rays, ultrasoft X-rays, gamma-rays, photons, UV light, and alpha particles) and radiation doses (1 mGy - 100 Gy) (Aufderheide et al., 1987; Sidjanin, 1993; Frankenberg et al., 1999; Sutherland et al., 2000; de Lara et al., 2001; Baumstark-Khan et al., 2003; Rothkamm & Lo, 2003; Kuhne et al., 2005; Rube et al., 2008; Grudzenski et al., 2010; Bannik et al., 2013; Shelke & Das, 2015; Antonelli et al., 2015; Dalke, 2018; Barazzuol et al., 2017; Ungvari et al., 2013; Rombouts et al., 2013; Baselet et al., 2017; Geisel et al., 2012). DSBs have been predicted to occur at energy deposition levels as low as 75 eV (Charlton et al., 1989).
Time Concordance
There is evidence suggesting a time concordance between the direct deposition of energy and the incidence of DSBs. A number of different models and experiments have provided evidence of ionizing radiation-induced foci (IRIF), which can be used to infer DSB formation seconds (Mosconi et al., 2011) or minutes after radiation exposure (Rogakou et al., 1999; Rothkamm & Lo, 2003; Rube et al., 2008; Beels et al., 2009; Kuefner et al., 2009; Grudzenski et al., 2010; Antonelli et al., 2015; Acharya et al., 2010; Sabirzhanov et al., 2020; Rombouts et al., 2013; Nübel et al., 2006; Baselet et al., 2017; Zhang et al., 2017).
Essentiality
Deposition of energy is essential for DNA strand breaks. They can also be caused through other routes, such as oxidative stress (Cadet et al., 2012), but under normal physiological conditions deposition of energy is necessary. This was tested through many studies using various indicators such as 53BP1 foci/cell, γH2AX foci/cell, DNA migration, and the amount of DNA in tails for the comet assay. Various organisms such as humans, mice, rabbits, guinea pigs, and cattle were used. They showed that without the deposition of energy, there was only a negligible amount of DNA strand breaks (Aufderheide et al., 1987; Sidjanin, 1993; Bucolo, 1994; Reddy, 1998; Rogers, 2004; Bannik et al., 2013; Dalke, 2018; Bains, 2019; Barnard, 2019; Barnard, 2021).

Uncertainties and inconsistencies:
Uncertainties and inconsistencies in this KER are as follows:
- Studies have shown that dose-rates (Brooks et al., 2016) and radiation quality (Sutherland et al., 2000; Nikjoo et al., 2001; Jorge et al., 2012) are factors that can influence the dose-response relationship.
- Low-dose radiation has been observed to have beneficial effects and may even invoke protection against spontaneous genomic damage (Feinendegen, 2005; Day et al., 2007; Feinendegen et al., 2007; Shah et al., 2012; Nenoi et al., 2015; Dalke, 2018). This protective effect has been documented in in vivo and in vitro, as reviewed by ICRP (2007) and UNSCEAR (2008) and can vary depending on the cell type, the tissue, the organ, or the entire organism (Brooks et al., 2016).
- Depositing ionizing energy is a stochastic event; as such this can influence the location, degree and type of DNA damage imparted on a cell. As an example, studies have shown that mitochondrial DNA may also be an important target for genotoxic effects of ionizing radiation (Wu et al., 1999).

Known modulating factors:
Modulating Factor | Details | Effects on the KER | References
Nitroxides | Increased concentration | Decreased DNA strand breaks. | DeGraff et al., 1992; Citrin & Mitchel, 2014
5-fluorouracil | Increased concentration | Increased DNA strand breaks. | De Angelis et al., 2006; Citrin & Mitchel, 2014
Thiols | Increased concentration | Decreased DNA strand breaks. | Milligan et al., 1995; Citrin & Mitchel, 2014
Cisplatin | Increased concentration | Decreased DNA break repair. | Sears & Turchi; Citrin & Mitchel, 2014

Quantitative understanding:
Quantitative understanding of this linkage suggests that DSBs can be predicted upon exposure to ionizing radiation. This is dependent on the biological model, the type of radiation and the radiation dose. In general, 1 Gy of radiation is thought to result in 3000 damaged bases (Maier et al., 2016), 1000 single-strand breaks, and 40 DSBs (Ward, 1988; Foray et al., 2016; Maier et al., 2016). The table below provides representative examples of the calculated DNA damage rates across different model systems, most of which are examining DNA DSBs.
Dose Concordance
The following tables provide representative examples of the relationship, unless otherwise indicated, all data is significantly significant.
Reference | Experiment Description | Result
Ward, 1988 | In vitro. Cells containing approximately 6 pg of DNA were exposed to 1 Gy. | Under the assumption of 6 pg of DNA per cell. 60 eV of energy deposited per event over a total of 1 Gy. Deoxyribose (2.3 pg/cell): 14,000 eV deposited, 235 events. Bases (2.4 pg/cell): 14.7 keV deposited, 245 events. Phosphate (1.2 pg/cell): 7,300 eV deposited, 120 events. Bound water (3.1 pg/cell): 19 keV deposited, 315 events. Inner hydration shell (4.2 pg/cell): 25,000 eV deposited 415 events.
Charlton, 1989 | In-silico. A computer simulation/model was used to test various types of radiation with doses from 0 to 400 eV (energy deposited) on the amount of DNA damage produced. | Simulated dose-concordance prediction of increase in number of DSBs/54 nucleotide pairs as direct deposition of energy increases in the range 75-400 eV. In the range 100 - 150 eV: 0.38 DSBs/54 nucleotide pairs and at 400 eV: ~0.80 DSBs per 64 nucleotide pairs.
Sutherland, 2000 | In vitro. Human cells were exposed to 137Cs γ-rays (0 – 100 Gy, 0.16 – 1.6 Gy/min). The frequency of DSBs was determined using gel electrophoresis. | Using isolated bacteriophage T7 DNA and 0-100 Gy of γ rays, observed a response of 2.4 DSBs per megabase pair per Gy.
Rogakou et al., 1999 | In vitro. Normal human fibroblasts (IMR90) and human breast cancer cells (MCF7) were exposed to 0.6 and 2 Gy 137Cs γ-rays delivered at 15.7 Gy/min. The number of DSBs were determined by immunoblotting for γ-H2AX. | Radiation doses of 0.6 Gy & 2 Gy to normal human fibroblasts (IMR90) and MCF7 cells resulted in 10.1 & 12.2 DSBs per nucleus on average (0.6 Gy), respectively; increasing to 24 & 27.1 DSBs per nucleus (2 Gy).
Kuhne et al., 2005 | In vitro. Primary human skin fibroblasts (HSF2) were exposed to 0 – 70 Gy 60Co γ-rays (0.33 Gy/min), X-rays (29 kVp, 1.13 Gy/min), and CK X-rays (0.14 Gy/min). The number of DSBs were determined with pulsed-field gel electrophoresis. | γ-ray and X-ray irradiation of primary human skin fibroblasts (HSF2) at 0 - 70 Gy. γ-rays: (6.1 ± 0.2) x 10-9 DSBs per base pair per Gy, X-rays: (7.0 ± 0.2) x 10-9 DSBs per base pair per Gy. CK X -rays: (12.1 ± 1.9) x 10-9 DSBs per base pair per Gy.
Rothkamm, 2003 | In vitro. Primary human fibroblast cell lines MRC-5 (lung), HSF1 and HSF2 (skin), and180BR (deficient in DNA ligase IV) were exposed to 1 mGy – 100 Gy X-rays (90 kV). Low doses were delivered at 6 – 60 mGy/min and high doses were delivered at 2 Gy/min. The number of DSBs were determined with pulsed-field gel electrophoresis. | X-ray irradiation of primary human fibroblasts (MRC-5) in the range 1 mGy - 100 Gy, 35 DSBs per cell per Gy.
Grudzenski et al, 2010 | In vitro. Primary human fibroblasts (HSF1) and C57BL/6NCrl adult mice were exposed to X-rays (2.5 – 200 mGy, 70 mGy/min), and photons (10 mGy – 1 Gy, 2 Gy/min (100 mGy and 1 Gy), and 0.35 Gy/min (10 mGy)). γ-H2AX immunofluorescence was observed to determine DSBs. | X-rays irradiating primary human fibroblasts (HSF1) in the range 2.5 - 100 mGy yielded a response of 21 foci per Gy. When irradiating adult C57BL/6NCrl mice with photons a response of 0.07 foci per cell at 10 mGy was found. At 100 mGy the response was 0.6 foci per cell and finally, at 1 Gy; 8 foci per cell.
de Lara, 2001 | In vitro. Chinese hamster cells (V79-4) were exposed to 0 – 20 Gy of 60Co γ-rays (2 Gy/min), and ultrasoft X-rays (0.7 – 35 Gy/min): carbon-K shell (0.28 keV), copper L-shell (0.96 keV), aluminum K-shell (1.49 keV), and titanium K-shell (4.55 keV). The number of DSBs were determined with pulsed-field gel electrophoresis. | V79-4 cells irradiated with γ-rays and ultrasoft X-rays (carbon K-shell, copper L-shell, aluminium K-shell and titanium K-shell) in the range 0 - 20 Gy. Response (DSBs per Gy per cell): γ-rays: 41, carbon K-shell: 112, copper L-shell: 94, aluminum K-shell: 77, titanium K-shell: 56.
Rübe et al., 2008 | In vivo. Brain, lung, heart and small intestine tissue from adult SCID, A-T, BALB/c and C57BL/6NCrl mice; Whole blood and isolated lymphocytes from BALB/c and C57BL/6NCrl mice were exposed to 0.1 – 2 Gy of photons (whole body irradiation, 6 MV, 2 Gy/min) and X-rays (whole body irradiation, 90 kV, 2 Gy/min). γ-H2AX foci were determined with immunochemistry to measure DSBs. | Linear dose-dependent increase in DSBs in the brain, small intestine, lung and heart of C57BL/6CNrl mice after whole-body irradiation with 0.1 - 1.0 Gy of radiation. 0.8 foci per cell (0.1 Gy) and 8 foci per cell (1 Gy).
Antonelli et al., 2015 | In vitro. Primary human foreskin fibroblasts (AG01522) were exposed to 0 – 1 Gy of 137Cs γ-rays (1 Gy/min), protons (0.84 MeV, 28.5 keV/µm), carbon ions (58 MeV/u, 39.4 keV/µm), and alpha particles (americium-241, 0.75 MeV/u, 0.08 Gy/min, 125.2 keV/µm). γ-H2AX foci were determined with immunochemistry to measure DSBs. | Linear dose-dependent increase in the number of DSBs from 0 - 1 Gy for γ-rays and alpha particles as follows: γ-rays: 24.1 foci per Gy per cell nucleus, alpha particles: 8.8 foci per Gy per cell nucleus.
Barnard et al., 2019 | In vivo. 10-week-old female C57BL/6 mice were whole-body exposed to 0.5, 1, and 2 Gy of 60Co γ-rays at 0.3, 0.063, and 0.014 Gy/min. p53 binding protein 1 (53BP1) foci were determined via immunofluorescence. | Central LECs showed a linear increase in mean 53BP1 foci/cell with the maximum dose and dose-rate displaying a 78x increase compared to control. Peripheral LECs and lower dose rates displayed similar results, with slightly fewer foci.
Ahmadi et al., 2021 | In vitro. Human LEC cells were exposed to 137Cs γ-rays at doses of 0, 0.1, 0.25, and 0.5 Gy and dose rates of 0.065 and 0.3 Gy/min. DNA strand breaks were measured using the comet assay. | Human LECs showed a gradual increase in the tail from the comet assay with the maximum dose and dose-rate displaying a 3.7x increase compared to control. Lower dose-rates followed a similar pattern with a lower amount of strand breaks.
Hamada et al., 2006 | In vitro. Primary normal human diploid fibroblast (HE49) cells were exposed to 0.1, 0.5, and 4 Gy X-rays at 240 kV with a dose rate of 0.5 Gy/min. The number of γ- H2AX foci/cell, which represented DNA strand breaks, was determined 6 – 7 min after irradiation through fluorescence microscopy. | Cells displayed a linear increase in the number of γ- H2AX foci/cell, with the maximum dose displaying a 125x increase compared to control (32 foci/Gy).
Schmal et al., 2019 | In vivo. Juvenile and adult C57BL/6 mice were exposed to whole body 6-MV photons at 2 Gy/min. Irradiations were done in 5x, 10x, 15x and 20x fractions of 0.1 Gy. Double staining for NeuN and 53BP1 was used to quantify DNA damage foci and the possible accumulation in the hippocampal dentate gyrus. | Only low 53BP1-foci levels (∼0.03 foci/cell) were observed in non-irradiated controls. However, 0.1 h post-irradiation, directly after single dose exposure to 0.1 Gy, Approx 1 focus/cell was induced. Following fractioned low dose ionizing radiation, (20 × 0.1 Gy, 72 h post-IR) the number of persisting foci was higher in hippocampal neurons compared to non-irradiated wild-type (WT) mice.
Barazzuol et al., 2017 | In vivo. C57BL/6 mice were exposed to 0.1 or 2 Gy of X-rays (250 kV) at a dose rate of 0.5 Gy/min. 53BP1 foci were quantified with immunofluorescence in neural stem cells and neuron progenitors in the lateral ventricle. | Both 0.1 and 2 Gy resulted in increased 53BP1 foci with a 10-fold increase at 0.1 Gy and an 80-fold increase at 2 Gy.
Sabirzhanov et al., 2020 | In vitro. Rat cortical neurons were exposed to 2, 8 or 32 Gy of X rays (320 kV) at a dose rate of 1.25 Gy/min. Western blot was used to measure γ-H2AX, p-ataxia telangiectasia mutated (ATM) and p- ATM/RAD3-related (ATR) levels. | In rat cortical neurons, p-ATM increased at 2, 8, and 32 Gy, with a 15-fold increase at 8 and 32 Gy. γ-H2AX levels increased at 8 and 32 Gy.
Geisel et al., 2012 | In vivo. Patients with suspected coronary artery disease receiving X-rays from computed tomography or conventional coronary angiography had levels of DSBs assessed in blood lymphocytes by γ-H2AX fluorescence. | There was a correlation between effective dose (in mSv) and DSBs. For both conventional coronary angiography and computed tomography, a dose of 10 mSv produced about 2-fold more DNA DSBs than a dose of 5 mSv.
Ungvari et al., 2013 | In vitro. Rat cerebromicrovascular endothelial cells and hippocampal neurons were irradiated with 2-10 Gy of 137Cs gamma rays. DNA strand breaks were assessed with the comet assay. | DNA damage increased at all doses (2-10 Gy). In the control, less than 5% of DNA damage was in the tail, while by 6 Gy, 35% of the DNA damage was in the tail in cerebromicrovascular endothelial cells and 25% was in the tail in neurons.
Rombouts et al., 2013 | In vitro. EA.hy926 cells and human umbilical vein endothelial cells were irradiated with various doses of X-rays (0.25 Gy/min). γ-H2AX foci were assessed with immunofluorescence. | More γ-H2AX foci were observed at higher doses in both cell types. In human umbilical vein endothelial cells, few foci/nucleus were observed at 0.05 Gy, with about 23 at 2 Gy. In EA.hy926 cells, few foci/nucleus were observed at 0.05 Gy, with about 37 at 2 Gy.
Baselet et al., 2017 | In vitro. Human telomerase-immortalized coronary artery endothelial cells were irradiated with various doses of X-rays (0.5 Gy/min). Immunocytochemical staining was performed for γ-H2AX and 53BP1 foci. | Doses of 0.05 and 0.1 Gy did not increase the number of γ-H2AX foci, but 0.5 Gy increased foci number by 5-fold and 2 Gy by 15-fold. A dose of 0.05 Gy did not increase the number of 53BP1 foci, but 0.1 Gy, 0.5 Gy and 2 Gy increased levels by 3-fold, 7-fold and 8-fold, respectively.
Time Concordance
Reference | Experiment Description | Result
Rogakou et al., 1999 | In vitro. Normal human fibroblasts (IMR90), human breast cancer cells (MCF7), human astrocytoma cells (SF268), Indian muntjac Muntiacus muntjak normal skin fibroblasts, Xenopus laevisA6 normal kidney cells, Drosophila melanogaster epithelial cells, and Saccharomyces cerevisiae were exposed to 0.6, 2, 20, 22, 100, and 200 Gy 137Cs γ-rays. Doses below 20 Gy were delivered at 15.7 Gy/min and other doses were delivered in 1 min. DNA breaks were visualized using immunofluorescence. | DSBs were present at 3 min and persisted from 15 - 60 min.
Hamada, 2017b | In vitro. human LECs were exposed to 0.025 Gy X-rays at 0.42 – 0.45 Gy/min. 53BP1 foci were measured via indirect immunofluorescence. | In cells immediately exposed to 0.025 Gy, the level of 53BP1 foci/cell increased to 3.3x relative to control 0.5 h post-irradiation.
Hamada et al., 2006 | In vitro. Primary normal human diploid fibroblast (HE49) cells were exposed to 0.1, 0.5, and 4 Gy (deposition of energy) at 240 kV with a dose rate of 0.5 Gy/min. The number of H2AX foci/cell, which represented DNA strand breaks, was determined through fluorescence microscopy. | In cells immediately exposed to 0.5 Gy, 11% of cells had 18 foci six min post-irradiation, compared to 90% of controls having 0 foci.
Acharya et al., 2010 | In vitro. Human neural stem cells were exposed to 1, 2 and 5 Gy of γ-rays at a dose rate of 2.2 Gy/min. The levels of γ-H2AX phosphorylation post irradiation were assessed by immunocytochemistry, fluorescence-activated cell sorting (FACS) analysis and γ-H2AX foci enumeration. | The number of cells positive for nuclear γ-H2AX foci peaked at 20 min post-irradiation. After 1h, this level quickly declined.
Schmal et al., 2019 | In vivo. Juvenile and adult C57BL/6 mice were exposed to whole body 6-MV photons at 2 Gy/min. Irradiations were done in 5x, 10x, 15x and 20x fractions of 0.1 Gy. Double staining for NeuN and 53BP1 was used to quantify DNA damage foci and the possible accumulation in the hippocampal dentate gyrus. | To assess possible accumulation of persisting 53BP1-foci during fractionated radiation, juvenile and adult mice were examined 72 h after exposure to 5×, 10×, 15×, or 20× fractions of 0.1 Gy, compared to controls. The number of persisting 53BP1-foci increased significantly in both juvenile and adult mice during fractionated irradiation (maximum at 1 min post-IR).
Dong et al., 2015 | In vivo. C57BL/6J mice were exposed to 2 Gy of X-rays at 2 Gy/min using a 6 MV source. γ-H2AX foci were assessed with immunofluorescence in the brain. | At 0.5 h, about 14 γ-H2AX foci/cell were present. This decreased linearly to about 2 foci/cell at 24 h, with no foci/cell from 48 h to 6 weeks.
Barazzuol et al., 2017 | In vivo. C57BL/6 mice were exposed to 0.1 or 2 Gy of X-rays (250 kV) at a rate of 0.5 Gy/min. 53BP1 foci were quantified with immunofluorescence in neural stem cells and neuron progenitors in the lateral ventricle. | At both 0.5 and 6 h post-irradiation, increased 53BP1 foci were observed, with the highest level at 0.5 h.
Sabirzhanov et al., 2020 | In vitro. Rat cortical neurons were exposed to 2, 8 or 32 Gy of X rays (320 kV) at a dose rate of 1.25 Gy/min. Western blot was used to measure γ-H2AX, p-ATM and p-ATR levels. | In rat cortical neurons, γ-H2AX, p-ATM and p-ATR all increased at 30 min post-irradiation, with a sustained increase until 6 h.
Zhang et al., 2017 | In vitro. HT22 hippocampal neuronal cells were irradiated with X-rays (320 kVp) at 8 or 12 Gy at a dose rate of 4 Gy/min. The comet assay was preformed to assess the DNA double strand breaks in HT22 cells. Western blot was used to measure γ-H2AX and p-ATM. | At 8 Gy, the comet assay showed an increased tail moment at both 30 min and 24 h post-irradiation. At 12 Gy, p-ATM was increased over 4-fold at both 30 min and 1 h post-irradiation. γ-H2AX was increased over 3-fold at 30 min post-irradiation and almost 2-fold at 1 and 24 h.
Geisel et al., 2012 | In vivo. Patients with suspected coronary artery disease receiving X-rays from computed tomography or conventional coronary angiography had levels of DSBs assessed in blood lymphocytes by γ-H2AX fluorescence. | DSBs were increased at 1 h post-irradiation and returned to pre-irradiation levels by 24 h.
Park et al., 2022 | In vitro. Human aortic endothelial cells were irradiated with 137Cs gamma rays at 4 Gy (3.5 Gy/min). γ-H2AX was measured with western blot. p-ATM and 53BP1 were determined with immunofluorescence. | γ-H2AX, p-ATM, and 53BP1 increased at 1 h post-irradiation and slightly decreased for the rest of the 6 h but remained elevated above the control.
Kim et al., 2014 | In vitro. Human umbilical vein endothelial cells were irradiated with 4 Gy of 137Cs gamma rays. γ-H2AX levels were determined with immunofluorescence. | γ-H2AX foci greatly increased at 1 and 6 h post-irradiation, with the greatest increase at 1 h.
Dong et al., 2014 | In vitro. Human umbilical vein endothelial cells were irradiated with 2 Gy of 137Cs gamma rays. γ-H2AX levels were determined with immunofluorescence. | γ-H2AX foci increased 8-fold at 3 h, 7-fold at 6 h, and 2-fold at 12 and 24 h post-irradiation.
Rombouts et al., 2013 | In vitro. EA.hy926 cells and human umbilical vein endothelial cells were irradiated with X-rays (0.25 Gy/min). γ-H2AX foci were assessed with immunofluorescence. | The greatest increase in γ-H2AX foci was observed 30 min post-irradiation, while levels were still slightly elevated at 24 h.
Nübel et al., 2006 | In vitro. Human umbilical vein endothelial cells were irradiated with gamma rays at 20 Gy. DNA strand breaks were assessed with the comet assay and western blot for γ-H2AX. | The olive tail moment increased 5-fold immediately after irradiation and returned to control levels by 4 h. A large increase in γ-H2AX was observed at 0.5 h post-irradiation, with lower levels at 4 h but still above the control.
Baselet et al., 2017 | In vitro. Human telomerase-immortalized coronary artery endothelial cells were irradiated with various doses of X-rays (0.5 Gy/min). Immunocytochemical staining was performed for γ-H2AX and 53BP1 foci. | Increased γ-H2AX and 53BP1 foci were observed at 0.5 h post-irradiation, remaining elevated at 4 h but returning to control levels at 24 h.
Gionchiglia et al., 2021 | In vivo. Male CD1 and B6/129 mice were irradiated with X-rays at 10 Gy. Brain sections were single or double-stained with antibodies against γ-H2AX and p53BP1. | In the forebrain, cerebral cortex, hippocampus and subventricular zone (SVZ)/ rostral migratory stream (RMS)/ olfactory bulb (OB), γH2AX and p53BP1 positive cells increased at both 15 and 30 mins post-irradiation, with the greatest increase at 30 min.

Response-response relationship:
There is evidence of a response-response relationship between the deposition of energy and the frequency of DSBs. In studies encompassing a variety of biological models, radiation types and radiation doses, a positive, linear relationship was found between the radiation dose and the number of DSBs (Aufderheide et al., 1987; Sidjanin, 1993; Frankenberg et al., 1999; Sutherland et al., 2000; de Lara et al., 2001; Baumstark-Khan et al., 2003; Rothkamm & Lo, 2003; Kuhne et al., 2005; Rube et al., 2008; Grudzenski et al., 2010; Bannik et al., 2013; Shelke & Das, 2015; Antonelli et al., 2015; Hamada, 2017b; Dalke, 2018; Barazzuol et al., 2017; Geisel et al., 2012; Ungvari et al., 2013; Rombouts et al., 2013; Baselet et al., 2017). There were, however, at least four exceptions reported. When human blood lymphocytes were irradiated with X-rays in vitro, a linear relationship was only found for doses ranging from 6 - 500 mGy; at low doses from 0 - 6 mGy, there was a quadratic relationship reported (Beels et al., 2009). Secondly, simulation studies predicted that there would be a non-linear increase in DSBs as energy deposition increased, with a saturation point at higher LETs (Charlton et al., 1989). Furthermore, primary normal human fibroblasts exposed to 1.2 – 5 mGy X-rays at 5.67 mGy/min showed a supralinear relationship, indicating at low doses, the DSBs are mostly due to radiation-induced bystander effects. Doses above 10 mGy showed a positive linear relationship (Ojima et al., 2008). Finally, in the human lens epithelial cell line SRA01/04, DNA strand breaks appeared immediately after exposure to UVB (0.14 J/cm2) and were repaired after 30 minutes. They then reappeared after 60 and 90 minutes. Both were once again repaired within 30 minutes. However, the two subsequent stages of DNA strand breaks did not occur when exposed to a lower dose of UVB (0.014 J/cm2) (Cencer et al., 2018).